120504_SCAB100B (Virtual Cell model, repository virtualcell/vcdb)

Cell 120504 C5 T1, cell 1 of paper. Calbindin buffer with Diffusion constant = 100 and 1.2% of nuclear envelope available for diffusion. Typically model from 0.5 to 1.5 seconds, timestep 0.00025 sec, keeping every second point.

Compartments: Nucleus; ER; Cytoplasm; Extracellular; Plasmalemma; Nuclear membrane; ER_Membrane

Species
- Ca_Nucleus [Nucleus]: initial 0.129
- Dye_Cytoplasm [Cytoplasm]: initial 53.5688
- Buffer_Cytoplasm [Cytoplasm]: initial 9.9
- Buffer_Nucleus [Nucleus]: initial 9.9
- Ca_dye_Cytoplasm [Cytoplasm]: initial 3.76123
- ATP_Cytoplasm [Cytoplasm]: initial 364
- Mg_Cytoplasm [Cytoplasm]: initial 1000
- Ca_ATP_Cytoplasm [Cytoplasm]: initial 0.235
- ATP_Nucleus [Nucleus]: initial 364
- Mg_ATP_Nucleus [Nucleus]: initial 3636
- Mg_Nucleus [Nucleus]: initial 1000
- Ca_dye_Nucleus [Nucleus]: initial 3.76123
- Dye_Nucleus [Nucleus]: initial 53.5688
- Ca_Cytoplasm [Cytoplasm]: initial 0.129
- Ca_ATP_Nucleus [Nucleus]: initial 0.235
- Ca_buffer_Cytoplasm [Cytoplasm]: initial 8.1
- Ca_buffer_Nucleus [Nucleus]: initial 8.1
- Mg_ATP_Cytoplasm [Cytoplasm]: initial 3636
- Ca_Extracellular [Extracellular]: initial 1000

Reactions
1. Ca:dye: Dye_Cytoplasm [Cytoplasm] + Ca_Cytoplasm [Cytoplasm] <=> Ca_dye_Cytoplasm [Cytoplasm]
   rate = (((Kf_Ca_dye * Dye_Cytoplasm) * Ca_Cytoplasm) - (Kr_Ca_dye * Ca_dye_Cytoplasm))
   with Kf_Ca_dye = 600 s-1.uM-1, Kr_Ca_dye = 1100 s-1
   in Cytoplasm
2. Ca:ATP1: ATP_Nucleus [Nucleus] + Ca_Nucleus [Nucleus] <=> Ca_ATP_Nucleus [Nucleus]
   rate = (((Kf * ATP_Nucleus) * Ca_Nucleus) - (Kr * Ca_ATP_Nucleus))
   with Kf = 150 s-1.uM-1, Kr = 30000 s-1
   in Nucleus
3. Ca:buffer (N): Buffer_Nucleus [Nucleus] + Ca_Nucleus [Nucleus] <=> Ca_buffer_Nucleus [Nucleus]
   rate = (((Kf_Ca_buffer_N * Buffer_Nucleus) * Ca_Nucleus) - (Kr_Ca_buffer_N * Ca_buffer_Nucleus))
   with Kf_Ca_buffer_N = 23.7 s-1.uM-1, Kr_Ca_buffer_N = 3.7446 s-1
   in Nucleus
4. Ca:buffer: Ca_Cytoplasm [Cytoplasm] + Buffer_Cytoplasm [Cytoplasm] <=> Ca_buffer_Cytoplasm [Cytoplasm]
   rate = (((Kf_Ca_buffer * Ca_Cytoplasm) * Buffer_Cytoplasm) - (Kr_Ca_buffer * Ca_buffer_Cytoplasm))
   with Kf_Ca_buffer = 23.7 s-1.uM-1, Kr_Ca_buffer = 3.7446 s-1
   in Cytoplasm
5. Ca:dye (N): Ca_Nucleus [Nucleus] + Dye_Nucleus [Nucleus] <=> Ca_dye_Nucleus [Nucleus]
   rate = (((Kf_Ca_dye_N * Ca_Nucleus) * Dye_Nucleus) - (Kr_Ca_dye_N * Ca_dye_Nucleus))
   with Kf_Ca_dye_N = 600 s-1.uM-1, Kr_Ca_dye_N = 1100 s-1
   in Nucleus
6. Mg:ATP1: Mg_Nucleus [Nucleus] + ATP_Nucleus [Nucleus] <=> Mg_ATP_Nucleus [Nucleus]
   rate = (((Kf * Mg_Nucleus) * ATP_Nucleus) - (Kr * Mg_ATP_Nucleus))
   with Kf = 1.5 s-1.uM-1, Kr = 150 s-1
   in Nucleus
7. Ca:ATP: Ca_Cytoplasm [Cytoplasm] + ATP_Cytoplasm [Cytoplasm] <=> Ca_ATP_Cytoplasm [Cytoplasm]
   rate = (((Kf * Ca_Cytoplasm) * ATP_Cytoplasm) - (Kr * Ca_ATP_Cytoplasm))
   with Kf = 150 s-1.uM-1, Kr = 30000 s-1
   in Cytoplasm
8. Mg:ATP: Mg_Cytoplasm [Cytoplasm] + ATP_Cytoplasm [Cytoplasm] <=> Mg_ATP_Cytoplasm [Cytoplasm]
   rate = (((Kf * Mg_Cytoplasm) * ATP_Cytoplasm) - (Kr * Mg_ATP_Cytoplasm))
   with Kf = 1.5 s-1.uM-1, Kr = 150 s-1
   in Cytoplasm
9. Ca_flux: Ca_Cytoplasm [Cytoplasm] <=> Ca_Nucleus [Nucleus]
   rate = (Pcalcium * (Ca_Cytoplasm - Ca_Nucleus))
   with Pcalcium = 186.4 um.s-1
   in Nuclear membrane
10. Ca_channel: Ca_Extracellular [Extracellular] <=> Ca_Cytoplasm [Cytoplasm]
   rate = ((I / (carrierValence * _F_)) * unitFactor)
   with carrierValence = 2 1, unitFactor = (1.0E9 / 1.0) uM.um3.C.s-1.pA-1.mol-1, k_off_tail = 180 s-1, A = 0.241 pA.um-2, A_tail = 0.185 pA.um-2, T_off = 55 s-1, T_on = 2000 s-1
   in Plasmalemma
11. Ca:Dye flux: Ca_dye_Cytoplasm [Cytoplasm] <=> Ca_dye_Nucleus [Nucleus]
   rate = (Pcadye * (Ca_dye_Cytoplasm - Ca_dye_Nucleus))
   with Pcadye = 28.8 um.s-1
   in Nuclear membrane
12. Mg:ATP flux: Mg_ATP_Cytoplasm [Cytoplasm] <=> Mg_ATP_Nucleus [Nucleus]
   rate = (PMg_ATP * (Mg_ATP_Cytoplasm - Mg_ATP_Nucleus))
   with PMg_ATP = 112 um.s-1
   in Nuclear membrane
13. Buffer_flux: Buffer_Cytoplasm [Cytoplasm] <=> Buffer_Nucleus [Nucleus]
   rate = (Pbuffer * (Buffer_Cytoplasm - Buffer_Nucleus))
   with Pbuffer = 80 um.s-1
   in Nuclear membrane
14. Ca:buffer flux: Ca_buffer_Cytoplasm [Cytoplasm] <=> Ca_buffer_Nucleus [Nucleus]
   rate = (Pcabuffer * (Ca_buffer_Cytoplasm - Ca_buffer_Nucleus))
   with Pcabuffer = 80 um.s-1
   in Nuclear membrane
15. Leak current: Ca_Extracellular [Extracellular] <=> Ca_Cytoplasm [Cytoplasm]
   rate = (Vmax * (Ca_rest ^ n) / ((Ca_rest ^ n) + (K ^ n)))
   with Ca_rest = 0.128772 1, Vmax = 120 uM.um.s-1, K = 0.06 1, n = 2.7 1
   in Plasmalemma
16. Ca_pump: Ca_Extracellular [Extracellular] <=> Ca_Cytoplasm [Cytoplasm]
   rate = (Vmax * (Ca_Cytoplasm ^ n) / ((Ca_Cytoplasm ^ n) + (K ^ n)))
   with Vmax = -120, K = 0.06, n = 2.7
   in Plasmalemma
17. Dye_flux: Dye_Cytoplasm [Cytoplasm] <=> Dye_Nucleus [Nucleus]
   rate = (Pdye * (Dye_Cytoplasm - Dye_Nucleus))
   with Pdye = 28.8 um.s-1
   in Nuclear membrane
18. ATP flux: ATP_Cytoplasm [Cytoplasm] <=> ATP_Nucleus [Nucleus]
   rate = (PATP * (ATP_Cytoplasm - ATP_Nucleus))
   with PATP = 112 um.s-1
   in Nuclear membrane
19. Ca:ATP flux: Ca_ATP_Cytoplasm [Cytoplasm] <=> Ca_ATP_Nucleus [Nucleus]
   rate = (PCa_ATP * (Ca_ATP_Cytoplasm - Ca_ATP_Nucleus))
   with PCa_ATP = 112 um.s-1
   in Nuclear membrane